Kinetic measurements of one enzymatic reaction
Hirudo medicinalis: acetylcholinesterase (EC 3.1.1.7). Source: Solubilization, molecular forms, purification and substrate specificity of two acetylcholinesterases in the medicinal leech (Hirudo medicinalis) (PMID 7702560).
  forward direction; rate law Michaelis-Menten; pH 7.2, 25 °C; concentration(Butyrylthiocholine) 3e-06 to 0.0001 M, Vmax 0.0003933 mol s^-1 g^-1, Km(Butyrylthiocholine) 7.8e-05 M, kcat 29.1 s^-1, kcat/Km(Butyrylthiocholine) 3.37e+05 M^-1 s^-1
  forward direction; rate law Michaelis-Menten; pH 7.2, 25 °C; kcat/Km(Butyrylthiocholine) 1.13e+05 M^-1 s^-1, concentration(Butyrylthiocholine) 3e-06 to 0.0001 M, Km(Butyrylthiocholine) 3.5e-05 M, kcat 3.95 s^-1, Vmax 4.5e-05 mol s^-1 g^-1
Homo sapiens: acetylcholinesterase (EC 3.1.1.7), ACHE (P22303). Source: Dissection of the human acetylcholinesterase active center determinants of substrate specificity. Identification of residues constituting the anionic site, the hydrophobic site, and the acyl pocket (PMID 8349597).
  forward direction; rate law Michaelis-Menten; recombinant; pH 8, 27 °C; Km(Butyrylthiocholine) 0.0003 M, kcat/Km(Butyrylthiocholine) 4.167e+05 M^-1 s^-1, kcat 125 s^-1
  forward direction
Homo sapiens: cholinesterase (EC 3.1.1.8), BCHE (P06276). Source: Engineering of a monomeric and low-glycosylated form of human butyrylcholinesterase: expression, purification, characterization and crystallization (PMID 11856322).
  forward direction; rate law Substrate activation; recombinant; pH 7, 25 °C; Activation constant(Butyrylthiocholine) 0.00051 ± 3.5e-05 M, unknown 2.85 ± 0.15, Km(Butyrylthiocholine) 2.56e-05 ± 4e-07 M, concentration(Butyrylthiocholine) 1e-05 to 0.05 M, kcat 466.7 s^-1
Homo sapiens: cholinesterase (EC 3.1.1.8), BCHE (P06276). Source: Dissection of the human acetylcholinesterase active center determinants of substrate specificity. Identification of residues constituting the anionic site, the hydrophobic site, and the acyl pocket (PMID 8349597).
  forward direction; rate law Michaelis-Menten; pH 8, 27 °C; kcat/Km(Butyrylthiocholine) 3.667e+07 M^-1 s^-1, kcat 1833 s^-1, Km(Butyrylthiocholine) 5e-05 M
Oncorhynchus gorbuscha: cholinesterase (EC 3.1.1.8).
  forward direction; pH 7.4, 25 °C; Km(Butyrylthiocholine) 0.0002 M, specific enz. activity 0.003333 mol s^-1 g^-1, Vmax 3.5e-06 mol/s
Oncorhynchus keta: cholinesterase (EC 3.1.1.8).
  forward direction; pH 7.4, 25 °C; specific enz. activity 0.001833 mol s^-1 g^-1, Vmax 2.333e-06 mol/s, Km(Butyrylthiocholine) 0.00019 M
Oncorhynchus kisutch: cholinesterase (EC 3.1.1.8).
  forward direction; pH 7.4, 25 °C; specific enz. activity 0.01733 mol s^-1 g^-1, Km(Butyrylthiocholine) 0.0014 M, Vmax 1.8e-05 mol/s
Oncorhynchus nerka: cholinesterase (EC 3.1.1.8).
  forward direction; pH 7.4, 25 °C; specific enz. activity 0.004 mol s^-1 g^-1, Vmax 4e-06 mol/s, Km(Butyrylthiocholine) 5.2e-06 M
Salmo salar: cholinesterase (EC 3.1.1.8).
  forward direction; pH 7.4, 25 °C; specific enz. activity 0.0006667 mol s^-1 g^-1, Km(Butyrylthiocholine) 4.1e-06 M, Vmax 6.667e-07 mol/s

Reaction: H2O + Butyrylthiocholine <-> Butanoate + Thiocholine (SABIO-RK)
MetaNetX Reaction: MNXR133694